RHEA:41940: [amino-group carrier protein]--L-2-aminoadipate ligase

Enzyme classification: EC 6.3.2.43, [amino-group carrier protein]--L-2-aminoadipate ligase
Equation: [amino-group carrier protein]-C-terminal-L-glutamate + L-2-aminoadipate + ATP = [amino-group carrier protein]-C-terminal-N-(1,4-dicarboxybutan-1-yl)-L-glutamine + ADP + phosphate + H(+)
Participants:
- [amino-group carrier protein]-C-terminal-L-glutamate: GENERIC:9693; reactive part C-terminal-L-glutamyl residue (CHEBI:78525)
- L-2-aminoadipate [L-2-aminoadipate(1−)]: CHEBI:58672; formula C6H10NO4, charge -1; SMILES [NH3+][C@@H](CCCC(=O)[O-])C(=O)[O-]
- ATP [ATP(4−)]: CHEBI:30616; formula C10H12N5O13P3, charge -4; SMILES Nc1ncnc2c1ncn2[C@@H]1O[C@H](COP(=O)([O-])OP(=O)([O-])OP(=O)([O-])[O-])[C@@H](O)[C@H]1O
- [amino-group carrier protein]-C-terminal-N-(1,4-dicarboxybutan-1-yl)-L-glutamine: GENERIC:9694; reactive part C-terminal-gamma-L-glutamyl-L-2-aminoadipate group (CHEBI:78503)
- ADP [ADP(3−)]: CHEBI:456216; formula C10H12N5O10P2, charge -3; SMILES Nc1ncnc2c1ncn2[C@@H]1O[C@H](COP(=O)([O-])OP(=O)([O-])[O-])[C@@H](O)[C@H]1O
- phosphate [hydrogenphosphate]: CHEBI:43474; formula HO4P, charge -2; SMILES O=P([O-])([O-])O
- H(+) [hydron]: CHEBI:15378; formula H, charge 1; SMILES [H+]
Reaction SMILES (left to right): *N[C@@H](CCC(=O)[O-])C(=O)[O-].[NH3+][C@@H](CCCC(=O)[O-])C(=O)[O-].NC1=NC=NC2=C1N=CN2[C@@H]1O[C@H](COP(=O)([O-])OP(=O)([O-])OP(=O)([O-])[O-])[C@@H](O)[C@H]1O>>*N[C@@H](CCC(=O)N[C@@H](CCCC(=O)[O-])C(=O)[O-])C(=O)[O-].NC1=NC=NC2=C1N=CN2[C@@H]1O[C@H](COP(=O)([O-])OP(=O)([O-])[O-])[C@@H](O)[C@H]1O.O=P([O-])([O-])O.[H+]
Status: approved, chemically balanced.
Cross-references: MetaCyc RXN-15002; KEGG R09775

Enzymes curated in Swiss-Prot (4 proteins, 4 organisms):
- Sulfolobus acidocaldarius (strain ATCC 33909 / DSM 639 / JCM 8929 / NBRC 15157 / NCIMB 11770): lysX, Alpha-aminoadipate--LysW ligase LysX (Q4JAP9; experimental; PMID:23434852)
- Thermus thermophilus (strain ATCC 27634 / DSM 579 / HB8): lysX, Alpha-aminoadipate--LysW ligase LysX (Q5SH23; experimental; PMID:19620981)
- Saccharolobus solfataricus (strain ATCC 35092 / DSM 1617 / JCM 11322 / P2) (Sulfolobus solfataricus): lysX, Alpha-aminoadipate--LysW ligase LysX (Q7SI95; by similarity)
- Sulfurisphaera tokodaii (strain DSM 16993 / JCM 10545 / NBRC 100140 / 7) (Sulfolobus tokodaii): lysX, Alpha-aminoadipate--LysW ligase LysX (Q976J9; by similarity)

Literature: PMID:12925802, PMID:23434852, PMID:19620981
